MAPK activity is regulated through three-tiered cascades composed of a MAPK, MAPK kinase (MAPKK, MKK, or MEK), and an MAPKK kinase or MEK kinase (MAPKKK or MEKK)
Tea polyphenols and their chemopreventive and therapeutic effects on colorectal cancer. Shi-Tong Wang, et al. World J Gastroenterol. 2020 Feb 14;26(6):562-597. PMC7029350, F4

MAPK activity is regulated through three-tiered cascades composed of a MAPK, MAPK kinase (MAPKK, MKK, or MEK), and an MAPKK kinase or MEK kinase (MAPKKK or MEKK)[]. Four groups of MAPKs are extracellular signal-related kinase (ERK)-1/2, Jun amino-terminal kinase (JNK1/2/3), p38 proteins (p38α/β/γ/δ), and ERK5, which are activated by specific MAPKKs: MEK1/2, MKK4/7 (JNKK1/2), MKK3/6, and MEK5, respectively[]. MAPKKKs, the upstream targets of MAPKKs, contain Raf in the ERK pathway, MEK kinase (MEKK) and mixed-lineage kinase (MLK) in the JNK pathway, and MTK1 (or MEKK4) and apoptosis signal-regulating kinase 1 in the p38 pathway. Moreover, phosphorylated MAPKs can activate transcription factors, such as AP-1. Tea polyphenols (TPs) can modulate MAPK pathways. In the ERK pathway, TPs can inhibit the activity of transcription factors, such as AP-1, by inhibiting the phosphorylation of ERK1/2. In the JNK and p38 pathway, TPs can promote the activation of JNK1/2 and p38 to induce cell death. In addition, the blockade of ERK can also lead to the activation of the JNK pathway.
